Pathway figure: Signaling interactions between the Wnt/Frizzled pathway, MINK1, Prickle1, and their downstream effects on cellular processes
Paper: Clinical Potential of Misshapen/NIKs-Related Kinase (MINK) 1—A Many-Sided Element of Cell Physiology and Pathology. Anna Kot, et al. Curr Issues Mol Biol. 2024 Dec;46(12). PMC11727420, F2
Automatic matches of the figure's words to Homo sapiens gene names (unchecked): PRICKLE1, MINK1, CLASP2, PHLDB2

Caption: The signaling interactions between the Wnt/Frizzled pathway, MINK1, Prickle1, and their downstream effects on cellular processes. Fz—Frizzled; Dsh—Dishevelled; MINK1—Misshapen-like kinase 1; mTORC2—mammalian target of rapamycin complex 2; AKT—protein Kinase B; Vangl—Van Gogh-like protein; Prickle1—Prickle-like protein 1; Rab5—Ras-related protein Rab-5; CE—convergent extension; CLASP2—cytoplasmic linker associated protein 2; PHLDB2—pleckstrin homology-like domain Family B Member 2; and A/P axis—anterior–posterior axis, *—the possible inhibitors of the relevant components in the presented signaling pathways
